emedastine
Homo sapiens, Comparative Toxicogenomics Database, MeSH C043345

Emedastine results in decreased activity of protein:
- KCNH2 (PMID 28551711)
